OptFlux repository model iVW583: Biotin metabolism
Organism: an organism that the file does not name
8 reactions and 8 genes.

1. Adenosylmethionine-8-amino-7-oxononanoate transaminase, EC 2.6.1.62
   AONA + SAM -> DANNA + SAMOB  (cytoplasm)
   Genes: Contig1024.orf2

2. Dethiobiotin synthase, EC 6.3.3.3
   ATP + CO2 + DANNA -> ADP + DTB + PI  (cytoplasm)
   Genes: Contig1349.orf2

3. Biotin synthase, EC 2.8.1.6
   DTB + H2S -> BT  (cytoplasm)
   Genes: Contig1349.orf3

4. Adenosylmethionine-8-amino-7-oxononanoate transaminase, EC 2.6.1.62
   AONA + SAM -> DANNA + SAMOB  (cytoplasm)
   Genes: Contig1290.orf2

5. Adenosylmethionine-8-amino-7-oxononanoate transaminase, EC 2.6.1.62
   AONA + SAM -> DANNA + SAMOB  (cytoplasm)
   Genes: Contig1476.orf6

6. Adenosylmethionine-8-amino-7-oxononanoate transaminase, EC 2.6.1.62
   AONA + SAM -> DANNA + SAMOB  (cytoplasm)
   Genes: Contig1564.orf4

7. Adenosylmethionine-8-amino-7-oxononanoate transaminase, EC 2.6.1.62
   AONA + SAM -> DANNA + SAMOB  (cytoplasm)
   Genes: Contig1784.orf2

8. Adenosylmethionine-8-amino-7-oxononanoate transaminase, EC 2.6.1.62
   AONA + SAM -> DANNA + SAMOB  (cytoplasm)
   Genes: Contig1888.orf2

Genes: Contig1349.orf2, Contig1349.orf3, Contig1024.orf2, Contig1290.orf2, Contig1476.orf6, Contig1564.orf4, Contig1784.orf2, Contig1888.orf2